The Xanthan Gum Polysaccharide Biosynthesis/Export, GumE (GumE) Family (TC 9.B.30)
============================================================

Transporter Classification Database family. Class 9: Incompletely Characterized Transport Systems; subclass 9.B: Putative transport proteins.

GumE is a protein of 432 aas with 12 TMSs in a 5 + 4 + 3 TMS arrangement. it is involved, probably in a complex, in xanthan gum biosynthesis and export (Bianco et al. 2014). The family is diverse with proteins from many prokaryotes. They may be exo-polysaccharide polymerases.